# (Gal)3 (L3,6-Anhydro-Gal2Me)3 (S)1
KEGG glycan G05993

Properties:
  Composition: (Gal)3 (L3,6-Anhydro-Gal2Me)3 (S)1

Cross-references:
  CCSD
  :
  19490
